MNXR193198: reaction in the MetaNetX namespace

Reaction: S-adenosyl-L-homocysteine + (S)-2-methylamino-1-phenylpropan-1-one = S-adenosyl-L-methionine + cathinone
Mass and charge balanced.
Compounds:
- S-adenosyl-L-homocysteine (MNXM1102167; chebi:57856), C14H20N6O5S, charge 0, SMILES NC1=NC=NC2=C1N=CN2[C@@H]1O[C@H](CSCC[C@H]([NH3+])C(=O)[O-])[C@@H](O)[C@H]1O
- (S)-2-methylamino-1-phenylpropan-1-one (MNXM1105065; chebi:145731), C10H14NO, charge 1, SMILES C[NH2+][C@@H](C)C(=O)C1=CC=CC=C1
- S-adenosyl-L-methionine (MNXM1363767; chebi:59789), C15H23N6O5S, charge 1, SMILES C[S+](CC[C@H]([NH3+])C(=O)[O-])C[C@H]1O[C@@H](N2C=NC3=C2N=CN=C3N)[C@H](O)[C@@H]1O
- cathinone (MNXM3559; chebi:4110), C9H11NO, charge 0, SMILES C[C@H](N)C(=O)C1=CC=CC=C1
EC numbers: 2.1.1.M76

The same reaction in each source database:
- MetaCyc RXN-21530: S-adenosyl-L-methionine + (S)-cathinone => S-adenosyl-L-homocysteine + (S)-N-methylcathinone + H+
